Polidocanol (JAN)
KEGG drug D01993
Also called: Asclera (TN); Aethoxysklerol (TN); Varithena (TN)

Properties:
  Formula: C12H26O(C2H4O)n

Efficacy:
  Antivaricose, Hemostatic, Sclerosing agent

Interactions:
  Drug interaction

Class:
  Blood modifier agent
  DG02016  Hemostatics

Classification:
  Anatomical Therapeutic Chemical (ATC) classification > C CARDIOVASCULAR SYSTEM > C05 VASOPROTECTIVES > C05B ANTIVARICOSE THERAPY > C05BB Sclerosing agents for local injection > C05BB02 Polidocanol
  Therapeutic category of drugs in Japan > 3  Agents affecting metabolism > 33  Blood and body fluid agents > 332  Hemostatics > 3329  Others
  Drug groups > Blood modifier agent > DG02016  Hemostatics
  New drug approvals in the USA [br08319.html] > New molecular entities and new therapeutic biological products
  New drug approvals in the USA, Europe and Japan [br08328.html] > Approval dates by FDA, EMA and PMDA

Comment:
  average polymer, n=9
  Therapeutic category: 3329
  ATC code: C05BB02
  Product: D01993<JP/US>

Cross-references:
  CAS: 3055-99-0
  PubChem: 7849055
  LigandBox: D01993
  NIKKAJI: J205.362D
